Irilone (cpd07353) in ModelSEED biochemistry

formula C16H9O6, charge -1, mass 298.0; SMILES O=c1c(-c2ccc(O)cc2)coc2cc3c(c([O-])c12)OCO3; InChIKey NUGRQNBDTZWXTP-UHFFFAOYSA-M

Synonyms: irolone

KEGG C10467

Formed in:
- 7-methoxy, 4',5,6,7-tetrahydroxyisoflavone <=> 3 H+ + Irilone (rxn28818)
- 6-methoxy, 4',5,6,7-tetrahydroxyisoflavone <=> 3 H+ + Irilone (rxn28819)